Drug: Oxandrolone (JAN/USP/INN)
KEGG drug D00462
Also called: Oxandrin (TN)

Properties
Formula: C19H30O3
Exact mass: 306.2195
Mol weight: 306.44

Efficacy
Anabolic, Androgen receptor agonist

Diseases
Osteoporosis

Targets
NR3C4 (AR)

Class
Hormonal agent
DG01590  Androgen receptor agonist
DG01605  Anabolic steroid

Classification
Anatomical Therapeutic Chemical (ATC) classification > A ALIMENTARY TRACT AND METABOLISM > A14 ANABOLIC AGENTS FOR SYSTEMIC USE > A14A ANABOLIC STEROIDS > A14AA Androstan derivatives > A14AA08 Oxandrolone
USP drug classification > Hormonal Agents, Stimulant/Replacement/Modifying (Sex Hormones/Modifiers) > Anabolic Steroids > Oxandrolone
Drug groups > Hormonal agent > DG01590  Androgen receptor agonist > DG01605  Anabolic steroid
Target-based classification of drugs > Nuclear receptors > Estrogen like receptors > 3-Ketosteroid receptor > NR3C4 (AR)

Comment
Androstan derivative
Same as: C07346
ATC code: A14AA08

Cross-references
CAS: 53-39-4
PubChem: 7847528
LigandBox: D00462
NIKKAJI: J1.367F
